Pathway: riboflavin biosynthesis
Organism: Haemophilus ducreyi (strain 35000HP / ATCC 700724)

Class: Cofactor biosynthesis

Sub-pathway: riboflavin from 2-hydroxy-3-oxobutyl phosphate and 5-amino-6-(D-ribitylamino)uracil
Step 1 of 2: 6,7-dimethyl-8-ribityllumazine synthase, gene ribH (HD_1165), UniProt Q7VM44, EC 2.5.1.78
  (2S)-2-hydroxy-3-oxobutyl phosphate + 5-amino-6-(D-ribitylamino)uracil = 6,7-dimethyl-8-(1-D-ribityl)lumazine + phosphate + 2 H2O + H(+) [RHEA:26152]
  Function: Catalyzes the formation of 6,7-dimethyl-8-ribityllumazine by condensation of 5-amino-6-(D-ribitylamino)uracil with 3,4-dihydroxy-2-butanone 4-phosphate. This is the penultimate step in the biosynthesis of riboflavin.
  Evidence for the pathway: by sequence model
